MNXR203720: reaction in the MetaNetX namespace

Reaction: L-alanine + N(alpha)-formyl-L-methionine = N(alpha)-formyl-L-methionyl-L-alanine + H2O
Mass and charge balanced.
Compounds:
- L-alanine (MNXM1105732; chebi:57972), C3H7NO2, charge 0, SMILES C[C@H]([NH3+])C(=O)[O-]
- N(alpha)-formyl-L-methionine (MNXM734252; chebi:57809), C6H10NO3S, charge -1, SMILES CSCC[C@H](NC=O)C(=O)[O-]
- N(alpha)-formyl-L-methionyl-L-alanine (MNXM1412593; chebi:233100), C9H15N2O4S, charge -1, SMILES CSCC[C@H](NC=O)C(=O)N[C@@H](C)C(=O)[O-]
- H2O (WATER; mnx:WATER), H2O, charge 0, SMILES [H]O[H]

The same reaction in each source database:
- Rhea 83491: N(alpha)-formyl-L-methionyl-L-alanine + H2O = N(alpha)-formyl-L-methionine + L-alanine
